MNXR202902: reaction in the MetaNetX namespace

Reaction: a 2-iminocarboxylate (MNXM1561338) + H2O2 (MNXM732620) = O2 (MNXM735438) + a D-alpha-amino acid (MNXM774)
Not balanced or not checked.
Compounds:
- a 2-iminocarboxylate (MNXM1561338; chebi:229578), C2H2NO2*, charge 0, SMILES [*]C(=[NH2+])C(=O)[O-]
- H2O2 (MNXM732620; chebi:16240), H2O2, charge 0, SMILES [H]OO[H]
- O2 (MNXM735438; chebi:15379), O2, charge 0, SMILES O=O
- a D-alpha-amino acid (MNXM774; chebi:59871), C2H4NO2*, charge 0, SMILES [*][C@@H]([NH3+])C(=O)[O-]

The same reaction in each source database:
- Rhea 78799: a D-alpha-amino acid + O2 = a 2-iminocarboxylate + H2O2
